Organism: Homo sapiens

Receptors in cell-cell communication lists:
1. F2R (Proteinase-activated receptor 1): listed by CellChatDB (via LIANA), CellChatDB v2, LIANA consensus, NicheNet v2, OmniPath ligrecextra; PARs signalling; secreted signaling; KEGG: hsa04080; stimulation
2. F2RL1 (Proteinase-activated receptor 2): listed by CellChatDB (via LIANA), CellChatDB v2, LIANA consensus, NicheNet v2, OmniPath ligrecextra; PARs signalling; secreted signaling; KEGG: hsa04080; stimulation; PMID 9349532, 10978167
3. F2RL2 (Proteinase-activated receptor 3): listed by CellChatDB (via LIANA), CellChatDB v2, LIANA consensus, NicheNet v2, OmniPath ligrecextra; PARs signalling; secreted signaling; KEGG: hsa04080; stimulation
4. F2RL3 (Proteinase-activated receptor 4): listed by CellChatDB (via LIANA), CellChatDB v2, LIANA consensus, NicheNet v2, OmniPath ligrecextra; PARs signalling; secreted signaling; KEGG: hsa04080; stimulation
5. PARD3 (Partitioning defective 3 homolog): listed by CellChatDB (via LIANA), CellChatDB v2, LIANA consensus, OmniPath ligrecextra; PARs signalling; secreted signaling; KEGG: hsa04080; stimulation

Ligand: PRSS1
Protein name: Serine protease 1